Reaction: N-acetylmuramate 6-phosphate (MNXM729216) [side 1] = N-acetylmuramate 6-phosphate (MNXM729216) [side 2]
Mass and charge balanced. Transport between compartments.
Compounds:
- N-acetylmuramate 6-phosphate (MNXM729216; biggM:acmum6p), C11H18NO11P, charge -2, SMILES CC(=O)NC1C(O)OC(COP(=O)([O-])O)C(O)C1OC(C)C(=O)[O-]

The same reaction in each source database:
- BiGG: N-acetylmuramate 6-phosphate [model boundary] = N-acetylmuramate 6-phosphate [cytosol]

Names: DM acmum6p

Source identifiers: BiGG DM_acmum6p_c
MetaNetX MNXR155901
